Organism: Homo sapiens
Assembly: Heterotetramer

Components:
- RBX1 (E3 ubiquitin-protein ligase RBX1, UniProt P62877), 1 copy
- SKP1 (S-phase kinase-associated protein 1, UniProt P63208), 1 copy
- CUL1 (Cullin-1, UniProt Q13616), 1 copy
- FBXO28 (F-box only protein 28, UniProt Q9NVF7), 1 copy

EC: 2.3.2.32
PDB structures: 1LDJ
Evidence: biological system reconstruction evidence based on inference from background scientific knowledge used in manual assertion (ECO:0005547)
References: PMID 23776131, PMID 34445249, PMID 15520277, PMID 36115843

Complex: SCF E3 ubiquitin ligase complex, FBXO28 variant
Complex Portal accession: CPX-7967
Also called: SCF-FBXO28 complex; CRL1-FBXO28 complex; SCF-FBX28 complex

E3 ubiquitin ligase which catalyzes the transfer of ubiquitin from an E2 enzyme to a substrate bound to a substrate receptor by promoting the formation of an isopeptide bond between the Ub carboxy-terminus and specific lysine side chains on the substrate. SCF-FBXO28 target proteins include the master transcriptional regulator of the adaptive response to hypoxia HIF1A (Q16665) and also the MYC (P01106) transcription factor, ubuiqination of which by the complex stimulates MYC-p300 interactions at target promoters rather than degradation. SCF-FBXO28 activity and stability are regulated during the cell cycle by CDK1/2-mediated phosphorylation of FBXO28

Properties: The cullin protein (CUL1) acts as an assembly factor that provides a scaffold for assembly of a RING box-domain protein (RBX1), the adaptor protein (SKP1) and a substrate receptor. CUL1 consists of an N-terminal helical region that adopts a long stalk-like structure and binds the SKP1-F box protein, and a C-terminal globular domain that binds RBX1. CUL1 binds the SKP1-F box protein complex through the N-terminal portion of its first cullin repeat interacting with both SKP1 and the F-box motif

Gene Ontology: SCF ubiquitin ligase complex (GO:0019005); SCF-dependent proteasomal ubiquitin-dependent protein catabolic process (GO:0031146); ubiquitin binding (GO:0043130); ubiquitin protein ligase activity (GO:0061630)